Diagram illustrating how BA inhibited glycolysis by targeting GRP78
Betulinic Acid Suppresses Breast Cancer Metastasis by Targeting GRP78-Mediated Glycolysis and ER Stress Apoptotic Pathway. Yifeng Zheng, et al. Oxid Med Cell Longev. 2019;2019:8781690. PMC6721262, F7

Diagram illustrating how BA inhibited glycolysis by targeting GRP78. BA interrupted the binding of GRP78 and PERK, which initiated ER stress, and subsequently activated eIF2α phosphorylation, resulting in β-catenin inhibition and c-Myc-mediated aerobic glycolysis. Meanwhile, the ER stress apoptotic pathway was triggered.
